# feruloyl-CoA 6-hydroxylase
KEGG ortholog K06892
Symbol: F6H
EC: 1.14.11.61

Reactions catalysed:
  Feruloyl-CoA + 2-Oxoglutarate + Oxygen <=> 6-Hydroxyferuloyl-CoA + Succinate + CO2 (R11549)

Pathways:
  Biosynthesis of various plant secondary metabolites (map00999)
  Biosynthesis of secondary metabolites (map01110)

Functional classification:
  Enzymes > 1. Oxidoreductases > 1.14  Acting on paired donors, with incorporation or reduction of molecular oxygen > 1.14.11  With 2-oxoglutarate as one donor, and incorporation of one atom of oxygen into each donor > 1.14.11.61  feruloyl-CoA 6-hydroxylase

Genes in model organisms:
  Arabidopsis thaliana (thale cress): AT1G55290, AT3G13610

References:
  Kai K et al. Scopoletin is biosynthesized via ortho-hydroxylation of feruloyl CoA by a 2-oxoglutarate-dependent dioxygenase in Arabidopsis thaliana. Plant J 55:989-99 (2008) doi:10.1111/j.1365-313X.2008.03568.x
